# accD

Organism: Escherichia coli K-12 MG1655
Source: RegulonDB 14.5
Location: 2433012-2433926, reverse strand
Promoter sequences: the transcription start is the capital letter

Genes in order:
1. accD (b2316): acetyl-CoA carboxyltransferase subunit β

Transcription units:
- accD, from promoter accDp (sigma70), start -89 from accD, sequence actccgcggttcgaccacttttttatccaaagtttcgggctgttatgttttaatgtgcaaCattcatggtctgttgggggc; activated by FadR; repressed by acetyl-CoA carboxyltransferase; ends at a mapped terminator. Strong evidence, PMID 7678242.
